Equation: UDP-beta-L-arabinofuranose = UDP-beta-L-arabinopyranose
Left side:
- UDP-beta-L-arabinofuranose [UDP-β-L-arabinofuranose(2−)]: CHEBI:61463; formula C14H20N2O16P2, charge -2; SMILES O=c1ccn([C@@H]2O[C@H](COP(=O)([O-])OP(=O)([O-])O[C@H]3O[C@@H](CO)[C@H](O)[C@H]3O)[C@@H](O)[C@H]2O)c(=O)[nH]1
Right side:
- UDP-beta-L-arabinopyranose [UDP-β-L-arabinopyranose(2−)]: CHEBI:61457; formula C14H20N2O16P2, charge -2; SMILES O=c1ccn([C@@H]2O[C@H](COP(=O)([O-])OP(=O)([O-])O[C@H]3OC[C@H](O)[C@H](O)[C@H]3O)[C@@H](O)[C@H]2O)c(=O)[nH]1
Reaction SMILES (left to right): O=C1C=CN([C@@H]2O[C@H](COP(=O)([O-])OP(=O)([O-])O[C@H]3O[C@@H](CO)[C@H](O)[C@H]3O)[C@@H](O)[C@H]2O)C(=O)N1>>O=C1C=CN([C@@H]2O[C@H](COP(=O)([O-])OP(=O)([O-])O[C@H]3OC[C@H](O)[C@H](O)[C@H]3O)[C@@H](O)[C@H]2O)C(=O)N1
Status: approved, chemically balanced.

Enzymes curated in Swiss-Prot (12 proteins, 6 organisms):
- Arabidopsis thaliana (Mouse-ear cress): RGP3 (O22666; experimental; PMID:21478444); RGP5 (Q9FFD2; by similarity); RGP2 (Q9LFW1; experimental; PMID:21478444); RGP4 (Q9LUE6; by similarity); RGP1 (Q9SRT9; experimental; PMID:21478444)
- Oryza sativa subsp. japonica (Rice): UAM3 (Q6Z4G3; experimental; PMID:17182701, PMID:20057139, PMID:20149347); UAM1 (Q8H8T0; experimental; PMID:17182701, PMID:20057139, PMID:20149347)
- Phoenix dactylifera (Date palm): (P85413; by similarity)
- Pisum sativum (Garden pea) (Lathyrus oleraceus): UPTG (O04300; by similarity)
- Solanum tuberosum (Potato): UPTG2 (Q8RU27; by similarity); UPTG1 (Q9SC19; by similarity)
- Zea mays (Maize): UPTG (P80607; by similarity)

Literature: PMID:20057139, PMID:20149347, PMID:17182701

Enzyme classification: EC 5.4.99.30, UDP-arabinopyranose mutase
Gene Ontology function: GO:0052691 UDP-arabinopyranose mutase activity
Cross-references: MetaCyc RXN-11552
Rhea entry RHEA:28350.
